# Dnmt3a-Ehmt2-Smarca4 complex
Organism: Mus musculus
Source: CORUM 5.0

Subunits:
1. Dnmt3a
2. Ehmt2
3. Smarca4